Ortholog: manganese/iron transport system ATP-binding protein
KEGG ortholog K09820
Symbol: ABC.MN.A

[Functional classification]
KEGG Orthology (KO) > Brite Hierarchies > Protein families: signaling and cellular processes > Transporters
Transporters > ABC transporters, prokaryotic type > Metallic cation, iron-siderophore and vitamin B12 transporters > Manganese/iron transporter

[Cross-references]
COG: COG1121
TC: 3.A.1.15
